TRNA-queuosine biosynthesis in Rickettsia massiliae (strain Mtu5)

Class: tRNA modification

Member: NADPH-dependent 7-cyano-7-deazaguanine reductase, gene queF (RMA_0110), UniProt A8F0H9, EC 1.7.1.13
  7-aminomethyl-7-carbaguanine + 2 NADP(+) = 7-cyano-7-carbaguanine + 2 NADPH + 3 H(+) [RHEA:13409]
  Location: Cytoplasm
  Function: Catalyzes the NADPH-dependent reduction of 7-cyano-7-deazaguanine (preQ0) to 7-aminomethyl-7-deazaguanine (preQ1).
  Evidence for the pathway: by sequence model
Member: Queuine tRNA-ribosyltransferase, gene tgt (RMA_1133), UniProt A8F2K6, EC 2.4.2.29
  7-aminomethyl-7-carbaguanine + guanosine(34) in tRNA = 7-aminomethyl-7-carbaguanosine(34) in tRNA + guanine [RHEA:24104]
  Cofactors: Zn(2+)
  Function: Catalyzes the base-exchange of a guanine (G) residue with the queuine precursor 7-aminomethyl-7-deazaguanine (PreQ1) at position 34 (anticodon wobble position) in tRNAs with GU(N) anticodons (tRNA-Asp, -Asn, -His and -Tyr). Catalysis occurs through a double-displacement mechanism. The nucleophile active site attacks the C1' of nucleotide 34 to detach the guanine base from the RNA, forming a covalent enzyme-RNA intermediate. The proton acceptor active site deprotonates the incoming PreQ1, allowing a nucleophilic attack on the C1' of the ribose to form the product. After dissociation, two additional enzymatic reactions on the tRNA convert PreQ1 to queuine (Q), resulting in the hypermodified nucleoside queuosine (7-(((4,5-cis-dihydroxy-2-cyclopenten-1-yl)amino)methyl)-7-deazaguanosine).
  Evidence for the pathway: by sequence model
